Reaction: 12,13-epoxy-(9Z,11E,15Z)-octadecatrienoate (MNXM739660) [side 1] = 12,13-epoxy-(9Z,11E,15Z)-octadecatrienoate (MNXM739660) [side 2]
Mass and charge balanced. Transport between compartments.
Compounds:
- 12,13-epoxy-(9Z,11E,15Z)-octadecatrienoate (MNXM739660; chebi:134055), C18H27O3, charge -1, SMILES CC/C=C\C[C@@H]1O/C1=C\C=C/CCCCCCCC(=O)[O-]

The same reaction in each source database:
- ModelSEED: 12,13(S)-EOT [outside] = 12,13(S)-EOT [inside]

Names: TRANS-RXNAVI-26408.ce.brachyexp.CPD-728_CPD-728

Source identifiers: ModelSEED rxn29355
MetaNetX MNXR178695
